A KEGG ortholog group

Pathways
* ABC transporters (map02010)

Functional classification
* KEGG Orthology (KO) > Brite Hierarchies > Protein families: signaling and cellular processes > Transporters
* Transporters > ABC transporters, prokaryotic type > Phosphate and amino acid transporters > L-Cystine transporter

Name of this ortholog: L-cystine transport system substrate-binding protein
KEGG ortholog K16957
Symbol: tcyK

Genes in model organisms
* Bacillus subtilis subsp. subtilis 168: tcyK

Cross-references
* COG: COG0834
* TC: 3.A.1.3.13

References
* Burguiere P et al. Three different systems participate in L-cystine uptake in Bacillus subtilis. J Bacteriol 186:4875-84 (2004) doi:10.1128/JB.186.15.4875-4884.2004
